classical complement pathway

Organism: Homo sapiens
Source: BioCarta (as imported by the Pathway Interaction Database) classicpathway

Outcomes:
- cytolysis: positive regulators: C5b/C6/C7/C8a/C8b/C8g/C9/C9/C9

Steps (the source gives no order; links and order are inferred where one step's product is used by another):

Step 1. Complex assembly
2 complement c1r- (C1S) + 2 activated complement c1r => C1r/C1r/C1s/C1s
Compartment: extracellular region
Enzyme or catalyst: calcium
Where:
  C1r/C1r/C1s/C1s = complex of 2 activated complement c1r, 2 complement c1r- (C1S)
Followed by: step 2

Step 2. Complex assembly
C1r/C1r/C1s/C1s + C1q => C1 complex
Compartment: extracellular region
Where:
  C1q = complex of C1q-beta (C1QB), C1q-alpha (C1QA), C1q-gamma (C1QC)
  C1 complex = complex of 2 activated complement c1r, C1q-beta (C1QB), 2 complement c1r- (C1S), C1q-alpha (C1QA), C1q-gamma (C1QC)
Followed by: step 3

Step 3.
C1 complex + Complement activator => Complement activator/C1 complex
Compartment: extracellular region
Where:
  Complement activator/C1 complex = complex of 2 activated complement c1r, C1q-beta (C1QB), 2 complement c1r- (C1S), C1q-alpha (C1QA), Complement activator, C1q-gamma (C1QC)
Followed by: step 4

Step 4. Complex assembly
C4 [extracellular region] => C4a [extracellular region] + C4b
Enzyme or catalyst: Complement activator/C1 complex [extracellular region]
Where:
  C4 = complex of C4b, C4a
Followed by: step 6, step 5

Step 5.
c423 (C2) [extracellular region] => C2a + C2b [extracellular region]
Enzyme or catalyst: C4a [extracellular region] | Mg ++ [extracellular region]
Followed by: step 6, step 7

Step 6. Complex assembly
C2a + C4b => C4b/C2a
Where:
  C4b/C2a = complex of C4b, C2a
Followed by: step 9

Step 7.
C3 [extracellular region] => C3b + C3a [extracellular region]
Enzyme or catalyst: C2b [extracellular region]
Followed by: step 8, step 9

Step 8.
C5 => C5a [extracellular region] + C5b
Enzyme or catalyst: C3a [extracellular region]
Followed by: step 10

Step 9. Complex assembly
C3b + C4b/C2a => C4b/C2a/C3b
Where:
  C4b/C2a/C3b = complex of C4b, C3b, C2a
Followed by: step 10

Step 10. Complex assembly
C4b/C2a/C3b + C5b => C4b/C2a/C3b/C5b
Where:
  C4b/C2a/C3b/C5b = complex of C4b, C3b, C5b, C2a
Followed by: step 11

Step 11. Complex assembly
C6 [extracellular region] + C4b/C2a/C3b/C5b => C4b/C2a/C3b/C5b/C6
Where:
  C4b/C2a/C3b/C5b/C6 = complex of C4b, C6, C3b, C5b, C2a
Followed by: step 12

Step 12. Complex assembly
C7 [extracellular region] + C4b/C2a/C3b/C5b/C6 => C5b/C6/C7 + C4b/C2a/C3b [extracellular region]
Where:
  C5b/C6/C7 = complex of C6, C5b, C7
Followed by: step 13

Step 13. Complex assembly
C8 [extracellular region] + C5b/C6/C7 => C5b/C6/C7/C8
Where:
  C8 = complex of C8b, C8a, C8g
  C5b/C6/C7/C8 = complex of C8b, C6, C8a, C8g, C5b, C7
Followed by: step 14

Step 14. Complex assembly
3 C9 [extracellular region] + C5b/C6/C7/C8 => C5b/C6/C7/C8a/C8b/C8g/C9/C9/C9
Where:
  C5b/C6/C7/C8a/C8b/C8g/C9/C9/C9 = complex of C8b, 3 C9, C8a, C6, C5b, C8g, C7
Followed by: cytolysis

Members (14): C1QA, C1QB, C1QC, C1R, C1S, C2, C3, C5, C6, C7, C8A, C8B, C8G, C9